Organism: Homo sapiens
Modification: phosphorylation

Substrates and sites (the sources may list a subunit or partner of the modifying enzyme):
FRS3: Tyr417 [HPRD, KEA, SIGNOR; PMID 11432792]; Tyr455 [HPRD, KEA, SIGNOR; PMID 11432792]
KCNA3: Tyr161 [PhosphoSite, SIGNOR; PMID 19166614]; Tyr162 [PhosphoSite, SIGNOR; PMID 19166614]; Tyr163 [PhosphoSite, SIGNOR; PMID 19166614]; Tyr499 [PhosphoSite, phosphoELM]
[this protein]: Tyr516 [HPRD, KEA, PhosphoSite, REACH, SIGNOR; PMID 10533983, 26839918]; Tyr532 [HPRD, KEA, PhosphoSite; PMID 10533983]; Tyr702 [HPRD, KEA, SIGNOR; PMID 10533983]; Tyr706 [BEL-Large-Corpus, HPRD, KEA, SIGNOR; PMID 10533983, 7982951, 8106527, 9582017]; Tyr707 [HPRD, KEA, SIGNOR; PMID 10533983]; Tyr718 [HPRD, KEA, PhosphoSite; PMID 10533983]; Tyr722 [HPRD, KEA, PhosphoSite; PMID 10533983]; Tyr723 [HPRD, KEA, PhosphoSite; PMID 10533983]; Tyr817 [HPRD, KEA, SIGNOR; PMID 10533983]; Tyr833 [HPRD, KEA; PMID 10533983]
PLCG1: Tyr771 [KEA; PMID 12601080, 15144186, 15592455, 16038803, 1689310, 1708307, 7682059, 8657103]; Tyr783 [KEA; PMID 12601080, 16038803, 16126727, 16153436, 1689310, 1708307, 7682059, 8657103, 8885868]; Tyr1253 [KEA; PMID 12601080, 15144186, 1689310, 17081983, 1708307, 7682059, 8885868]; Tyr1254 [KEA; PMID 12601080, 15144186, 1689310, 17081983, 1708307, 7682059, 8885868]
SHC3: Tyr218 [PhosphoSite, SIGNOR; PMID 11791173]; Tyr219 [PhosphoSite, SIGNOR; PMID 11791173]; Tyr256 [PhosphoSite]; Tyr257 [PhosphoSite]; Tyr283 [PhosphoSite, SIGNOR; PMID 11791173]; Tyr301 [PhosphoSite, SIGNOR; PMID 11791173]; Tyr341 [PhosphoSite]; Tyr342 [PhosphoSite]; Tyr379 [PhosphoSite]; Tyr380 [PhosphoSite]; Tyr406 [PhosphoSite]; Tyr424 [PhosphoSite]
TIAM1: Tyr829 [KEA, Sparser; PMID 16801538, 23064382]

Enzyme: NTRK2
Protein name: BDNF/NT-3 growth factors receptor